PTK2: pathway-derived functional interactions
Reactome functional interaction network. Organism: Homo sapiens.

- PTK2 acts on [activation, catalysis, same complex, shared input] ACTN1, NCK1, RAC1, WASL.
- PTK2 acts on [activation, catalysis] HRAS, RRAS.
- PTK2 acts on [activation, same complex, shared input] ARHGEF28, ARHGEF7, GIT2, NCK2, PAK1, RAP1B.
- PTK2 acts on [activation] BMX, NFKB1, NFKBIA, PLCG1, PTPN13, RAPGEF1, RELA.
- PTK2 acts on [catalysis, same complex, shared input] ACTB, ACTBL2, ACTG1, ACTN2, ACTN4, ARHGAP26, BCAR1, CDC42, COL10A1, COL11A1, COL11A2, COL12A1, COL13A1, COL14A1, COL15A1, COL16A1, COL17A1, COL1A1, COL1A2, COL20A1, COL27A1, COL2A1, COL3A1, COL4A1, COL4A2, COL4A4, COL4A5, COL4A6, COL5A1, COL5A2, COL5A3, COL6A1, COL6A2, COL6A3, COL8A1, COL8A2, COL9A1, COL9A2, COL9A3, DMBT1, FLNA, FLNB, GRB2, ITGA1, ITGA10, ITGA11, ITGA2B, ITGA6, ITGA7, ITGA8, ITGA9, ITGAD, ITGAE, ITGAL, ITGAM, ITGAX, ITGB2, ITGB4, ITGB5, ITGB6, ITGB8, ITGBL1, LAMA1, LAMA2, LAMA3, LAMA4, LAMA5, LAMB1, LAMB2, LAMB3, LAMB4, LAMC1, LAMC2, LAMC3, NCAM1, NTN4, PTPRA, SPTA1, SPTAN1, SPTB, SPTBN1, SPTBN2, SPTBN4, SPTBN5, VCL.
- PTK2 acts on [catalysis, same reaction] CHUK, IKBKB, IKBKG.
- PTK2 acts on [catalysis] ARHGAP10, KRAS, NCKIPSD, NRAS, PIK3C2A, PIK3C2B, PIK3C3, PIK3CB, PIK3CG, PIK3R2, PIK3R3, VAV1, VAV2, VAV3, WAS, WIPF1, WIPF2, WIPF3.
- PTK2 acts on and is acted on by [activation, catalysis, same complex, same reaction, shared input] FYN.
- PTK2 acts on and is acted on by [activation, catalysis, same complex, shared input] COL4A3, FN1, ITGA2, ITGA3, ITGA4, ITGA5, ITGAV, ITGB1, ITGB3, ITGB7, KDR, PIK3CA, PIK3R1, SRC, VEGFA.
- PTK2 acts on and is acted on by [activation, catalysis, shared input] PTK2B.
- PTK2 acts on and is acted on by [activation, catalysis] RHOA, ROCK1, ROCK2.
- PTK2 acts on and is acted on by [activation, same complex, shared input] PXN.
- PTK2 is acted on by [activation, same complex, same reaction, shared input] TLN1.
- PTK2 is acted on by [activation, same complex, shared input] HSP90AA1, MAPK1, YES1.
- PTK2 is acted on by [activation] AFDN, ANXA2, BLK, CASP3, CASP6, CXCL12, CXCR4, EDIL3, EFNA1, EPHA2, F11R, FCER1A, FCER1G, FGR, GDNF, GFRA1, GNB1, GNG2, HCK, IGHE, JAK2, LCK, LPAR1, LPAR2, LPAR3, LYN, MAPK3, MS4A2, NECTIN1, NECTIN3, RET, RPS6KB1, SDC4, SYK, VCAM1.
- PTK2 is acted on by [catalysis] CASP7.
- PTK2 is functionally linked, without direction, to [same complex, shared input] ABLIM1, ABLIM2, ABLIM3, APBB1IP, AREG, ARHGAP35, ASAP1, BTC, CAPN2, CRK, DCC, DOCK1, EGF, EGFR, ELMO1, ELMO2, EPGN, EREG, ESR1, FGA, FGB, FGG, GRB7, HBEGF, HGF, MAPK8IP3, MET, NTN1, PTPN21, RAP1A, RASA1, SH3GL1, SHB, SOS1, SOS2, STRN, TGFA, TRIO, UNC5C, VWF.
- PTK2 is functionally linked, without direction, to [same reaction] ARHGEF11, ELK1, GNA11, GNAQ, SRF.
- PTK2 is functionally linked, without direction, to [shared input] LIMS1, PARVA, PARVB, TRIP6.
- PTK2 is inhibited by (-) [inhibition] EFNB1, EPHB1, EPHB2, GNAI1, GNAI2, GNAI3, GNAO1, GNAZ, RGS1.